Curated chemical-gene interactions, Comparative Toxicogenomics Database
Organism: Homo sapiens

The compound results in decreased expression of protein:
- CCL2, CCL4, CCL5, CXCL8, VEGFA (PMID 20116850)

The compound results in decreased expression of protein modified form:
- IL6R (PMID 20116850)

Interactions in context:
- ABCB1 protein results in increased transport of the compound (PMID 26708294)
- the compound inhibits the reaction [ABCB1 protein results in increased transport of quinidinium] (PMID 23104431)
- the compound inhibits the reaction [TARDBP protein binds to TARDBP protein] (PMID 23891805)

Effects on cell and tissue processes:
- the compound results in increased cell death, in Myeloid Cells, Cell Line, Tumor (PMID 20116850)

Compound: Proscillaridin (MeSH D011442)
